enabled by RBG1 Scer
GO-CAM causal activity model. Organism: Saccharomyces cerevisiae S288C.
Gene products: RBG1

Other statements:
- RBG1 (located in peroxisome) [direct assay: PMID 36164978]